Compound: Stovaine
KEGG compound C14169
Also called: Amylocaine

Properties
- Formula: C14H21NO2
- Exact mass: 235.1572
- Mol weight: 235.322

Comment
- Same as: D07454

Cross-references
- CAS: 644-26-8
- PubChem: 7846981
- ChEBI: 34981
- NIKKAJI: J13.802I
